High-throughput cluster 170
Organism: Saccharomyces cerevisiae S288C
Source: YHTP2008, clusters from affinity purification and mass spectrometry

Subunits:
ERO1
ERV41
ERV46

Related known complex: Erv41p-Erv46p complex